Pathway figure: Dual-Targeted Therapy Circumvents Non-Genetic Drug Resistance to Targeted Therapy
Paper: Dual-Targeted Therapy Circumvents Non-Genetic Drug Resistance to Targeted Therapy. Wei Wang, et al. Front Oncol. 2022;12:859455. PMC9093074, F3

Caption: An example for the DTT approach via linear inhibition. While HDAC inhibitors exhibit anti-tumor activity via multiple mechanisms of action, exposure to HDAC inhibitors however activates the NF-κB pathway via post-translational modifications of RelA/p65, a major component of this critical survival pathway, including phosphorylation mediated by IKKβ (the mechanism for IKK activation by HDAC inhibitors remains unclear) and then acetylation mediated by HATs, but failure of its deacetylation due to inhibition of nuclear HDACs (e.g., HDAC1-3). Hyperacetylation of RelA/p65 prevents its nuclear export via binding of de novo synthesized IκBα, a downstream gene of NF-κB, resulting in sustained activation of NF-κB signal and therefore counteracting the lethal action of HDAC inhibitors. Thus, a DTT approach via linear inhibition of this non-genetic survival pathway at multiple sites can eliminate such an “off-target” effect of HDAC inhibitors and improve their efficacy as anti-tumor epigenetic therapy, though HDAC inhibitors often display limited single-agent activity. Disruption of these sites could involve IKK inhibitors that block phosphorylation of both IκBα and RelA/p65 (preventing IκBα degradation via the UPS and subsequent RelA/p65 entering into the nucleus), proteasome inhibitors that block proteasomal degradation of IκBα, (thus sequestering RelA/p65 in the cytoplasm), transcriptional inhibitors (e.g., inhibitors of CDK7 and CDK9) that block the expression of NF-κB-dependent genes), inhibitory peptides directly targeting RelA/p65 or its partner p50, and probably HAT inhibitors that block acetylation of RelA/p65. P, phosphorylation; Ub, ubiquitination; Ac, acetylation; 26S, 26S proteasome.
